Reaction: ATP(4-) (CHEBI:30616) + water (CHEBI:15377) => ADP(3-) (CHEBI:456216) + hydron (CHEBI:15378) + hydrogenphosphate (CHEBI:43474)

Catalytic residues:
- Lys51 (Lys51 in PDB 1hqc chain A, CATH 3.40.50.300): 
- Thr52 (Thr52 in PDB 1hqc chain A, CATH 3.40.50.300): 
- Asp97 (Asp97 in PDB 1hqc chain A, CATH 3.40.50.300): 
- Thr146 (Thr146 in PDB 1hqc chain A, CATH 3.40.50.300): electrostatic stabiliser
- Arg205 (Arg205 in PDB 1hqc chain A, CATH 1.10.8.60): electrostatic stabiliser

Mechanism proposal 1 (rating 3 of 3): ATP hydrolysis occurs through nucleophilic attack by water on the electrophilic phosphorous atom of the gamma phosphate of ATP to produce a pentavalent phosphate transition state, stabilised by contacts with Mg2+, Arg 205, Lys 51 and Thr 146. Collapse of this intermediate releases ADP and Pi, and is used to drive the conversion of the inactive homoheptamer to a homohexameric structure, thus causing branch migration of the DNA.
Step 1. 
References: (PMID:10464259); (PMID:11171970); doi:10.1016/S0959-440X(02)00298-1; (PMID:11478862); doi:10.1016/S1097-2765(02)00641-X

The enzyme is DNA helicase (EC 3.6.4.12), M-CSA entry 780. Reference protein: ruvB (Q5SL87) of Thermus thermophilus (strain ATCC 27634 / DSM 579 / HB8).
Recombination in bacteria requires the isomerisation of the Holliday junction in a process revolving around the activities of three enzymes each with specific functions. RuvB, the second of the three enzymes involved, catalyses the migration of the branches of DNA before the cleavage step occurs, so that the cleavage and rejoining can produce recombinant products. It works by using ATP hydrolysis to power conformational change in the DNA binding domain, restructuring the Holliday junction. The ATP binding domain shows homology to the AAA family (ATP associated activities) in that it has a Rossman fold and both Walker A and Walker B motifs. Here, the enzyme from Thermus thermophilus is analysed; it displays significant sequence identity with the E.coli enzyme and both share similar active sites and probable catalytic mechanisms, as well as the same overall fold.
